Causal activity model. Organism: Drosophila melanogaster.

1. mechanosensitive monoatomic cation channel activity, enabled by nompC [direct assay: PMID 34101577]
   occurs in: plasma membrane [PMID 34101577]
   part of: detection of mechanical stimulus [PMID 34101577]

Gene products: nompC

Model: nompC (D.mel) Annoton